Mechanisms leading to neuronal degeneration in hyperglycemia involve reactive oxygen species (ROS) formation
Oxidative stress and diabetic neuropathy: a new understanding of an old problem. Eva L. Feldman. J Clin Invest. 2003 Feb 15;111(4):431-433. PMC151930, F1

Mechanisms leading to neuronal degeneration in hyperglycemia involve reactive oxygen species (ROS) formation. The diabetic state produces impaired neurotropism, axonal transport and gene expression through at least four major pathways. 1) Excess glucose is diverted away from glycolysis by the polyol pathway that depletes NADPH and cellular antioxidant capacity. 2) Glucose also may become oxidized and form AGEs that alter extracellular matrix, activate receptors that produce ROS intermediates, and alter intracellular protein function. 3) PKC becomes activated either directly by glycolytic intermediates or indirectly as shown as a second messenger for stress hormones, leading to increased vascular disease, inflammation, and oxidative stress. 4) Partial glycolysis causes accumulation of glycolytic intermediates and leads to escape of fructose-6-phosphate along the hexosamine pathway that increases vascular disease and further ROS generation. These mechanisms are ultimately linked to superoxide production through increased glucose respiration that produces superoxide in the mitochondria and also activates the superoxide-producing NADH oxidase. GSSG, glutathione disulfide; TCA, tricarboxylic acid cycle.
